L-threonine degradation via oxydo-reductase pathway in Escherichia coli (strain ATCC 8739 / DSM 1576 / NBRC 3972 / NCIMB 8545 / WDCM 00012 / Crooks)

Class: Amino-acid degradation

Sub-pathway: glycine from L-threonine
Step 1 of 2: L-threonine 3-dehydrogenase, gene tdh (EcolC_0092), UniProt B1IZH4, EC 1.1.1.103
  L-threonine + NAD(+) = (2S)-2-amino-3-oxobutanoate + NADH + H(+) [RHEA:13161]
  Cofactors: Zn(2+)
  Location: Cytoplasm
  Function: Catalyzes the NAD(+)-dependent oxidation of L-threonine to 2-amino-3-ketobutyrate.
  Evidence for the pathway: by sequence model
